indole-3-acetate activation I

Organism: Arabidopsis thaliana
Source: AraCyc 15.0

Identifier: PWY-1822
Synonyms: IAA biosynthesis from amide-conjugates; IAA biosynthesis from conjugates; IAA deconjugation; indole-3-acetic acid biosynthesis from conjugates; indole-3-acetic acid biosynthesis from amide-conjugates; IAA activation I
Pathway class: Activation
Evidence: experimental
References: PMID 7792599, 10072397

Summary:
The phytohormone family of auxins regulates many plant biological processes including cell division, elongation, differentiation, root initiation, tropic responses, flowering, fruit ripening, and senescence [PMID 15749753]. Indole-3-acetic acid (IAA) is the most abundant natural plant auxin.

In addition to de novo synthesis, IAA can be released from its conjugates. In Arabidopsis, the naturally occurring IAA amide conjugates indole-3-acetyl-leucine and indole-3-acetyl-alanine have been reported to be hydrolyzed to release free IAA.

Steps:
1. indole-3-acetyl-leucine + H2O => indole-3-acetate + L-leucine (EC 3.5.1; RXN-2982)
   enzyme: indole-3-acetyl-leu hydrolase, encoded by ilr1 (AT3G02875.1); cofactors: Cu2+, Mn2+; Km indole-3-acetyl-leucine 15 µM; located in endoplasmic reticulum; evidence: experimental, PMID 11923288, 7792599. Note: ILR1 has about the same Km value for substrates IAA-leu and IAA-ala, but the enzyme efficiency (measured by Kcat/Km) towards IAA-leu is nearly four times higher than that of IAA-ala. ILR1 also efficiently hydrolyzes IAA-phe in-vitro, although IAA-phe has not been detected from Arabidopsis.
2. indole-3-acetyl-alanine + H2O => indole-3-acetate + L-alanine (EC 3.5.1; RXN-2981)
   enzyme: indole-3-acetyl-ala hydrolase, encoded by AT5G54140.1, AT1G51780.1, AT5G56650.1; evidence: computational
   enzyme: indole-3-acetyl-ala hydrolase, encoded by iar3 (AT1G51760.1); cofactors: Mn2+; Km indole-3-acetyl-alanine 90 µM; located in endoplasmic reticulum; evidence: experimental, PMID 10072397, 11923288
   enzyme: indole-3-acetyl-ala hydrolase, encoded by ill2 (AT5G56660.1); cofactors: Mn2+; Km indole-3-acetyl-alanine 52 µM; located in endoplasmic reticulum; evidence: experimental, PMID 11923288

Genes (6): ILR1, ILL3, IAR3, ILL5, ILL1, ILL2
